Curated chemical-gene interactions, Comparative Toxicogenomics Database
Organism: Homo sapiens

The compound results in decreased activity of protein:
- CYP17A1 (PMID 15828836)

Compound: 3-hydroxy-17-(1H-benzimidazole-1-yl)androsta-5,16-diene (MeSH C500627)
